FIGLA (folliculogenesis specific bHLH transcription factor)
Homo sapiens, TRRUST v2

Content: regulatory links found by sentence-based text mining and checked by hand

Targets, direction not stated (1):
- TCF3 (transcription factor 3): PMID 18499083
